SynGO synapse annotation of Lrfn4
Organism: Mus musculus
Type: Gene Ontology causal activity model
Rationale: Fig.7: "Aggregation of SALM3, but not SALM5, on dendritic surfaces induces clustering of PSD-95, but not gephyrin.". Experimental description: Dissociated culture is of rat species: "Primary hippocampal cultures were prepared from embryonic day 18 rat hippocampi. " 15/01/2018 Pim - Overexpressed SALM5 is of mouse species: "Full-length human SALM1 (aa 1-788), rat SALM2 (aa 1-766), mouse SALM3 (aa 1-636), mouse SALM4 (aa 1-626), and mouse SALM5 (aa 1-719) were subcloned into pEGFP-N1 vector (Clontech)."
Gene products: Lrfn4

Annotated activities:
1. activity of Lrfn4 [cell-based assay, confocal microscopy, over expression analysis: PMID 20410109]
   part of: regulation of postsynaptic density assembly (occurs in glutamatergic synapse (part of hippocampal formation)) [PMID 20410109]